Decreased, GnRH pulsatility/release in hypothalamus
Key event 1071, AOP-Wiki

Level of organisation: Cellular
Cell type: gonadotropin releasing neuron
Component: process hormone secretion (GO:0046879), object Gonadotropin Releasing Hormone (D007987), action decreased
Downstream events: Decreased, LH Surge from anterior pituitary

Part of:
- GnRH pulse disruption leading to mammary adenomas and carcinomas in the SD rat. (AOP 168, as key event)
- GnRH pulse disruption leading to pituitary adenomas and carcinomas in the SD rat. (AOP 169, as key event)